MNXR135014: Thiosulfate permease

Reaction: PMF (MNXM01) [side 1] + thiosulfate (MNXM1094289) [side 1] = PMF (MNXM01) [side 2] + thiosulfate (MNXM1094289) [side 2]
Mass and charge balanced. Transport between compartments.

The same reaction in each source database:
- BiGG TSULP (Thiosulfate permease): H+ [cytosol] + Thiosulfate [cytosol] = H+ [extracellular] + Thiosulfate [extracellular]
- ModelSEED rxn05728 (Thiosulfate transport in via proton symport): H+ [outside] + H2S2O3 [outside] = H+ [inside] + H2S2O3 [inside]
- VMH TSULt2: h [extracellular] + thiosulfate(2-) [extracellular] => h [cytosol] + thiosulfate(2-) [cytosol]
- VMH TSULt2pp: h [periplasm] + thiosulfate(2-) [periplasm] => h [cytosol] + thiosulfate(2-) [cytosol]
